Type: synthetic organic

Targets:
1. OATP1B1 [SLCO1B1] (non-selective; human)
2. OATP1B3 [SLCO1B3] (non-selective; human)

Ligand: [3H]estradiol-17β-glucuronide